D-Alanine metabolism in an organism that the file does not name
Subsystem of OptFlux repository model iCyc792, a genome-scale metabolic model of an organism that the file does not name. It holds 2 reactions and 2 genes.
The model file names no subsystems; reactions are grouped by the subsystem or pathway that their identifiers have in BiGG, VMH, KEGG or MetaCyc, so a group may be only a fragment of its pathway.

- L-Alanine <-> D-Alanine in the cytosol. L-Alanine racemase (EC 5.1.1.1), encoded by PCC7424_0862.
- 2 D-Alanine + ATP <-> H+ + ADP + Phosphate + Ala-Ala in the cytosol. D-AlanineD-Alanine ligase (ADP-forming) (EC 6.3.2.4), encoded by PCC7424_0104.